MEST (mesoderm specific transcript homolog (mouse))
Signalling relations curated in SPIKE. Organism: Homo sapiens.

Interacts with: SMYD3 (Y2H) [PMID 17145710, 17353931]; ABCD3 (Y2H) [PMID 17145710, 17353931]